Gpr65, G-protein coupled receptor 65 (Macaca mulatta)

Lipid-related gene in the LIPID MAPS Proteome Database (LMP013174). Gene ID 299242. UniProt B0YIR8.

Synonyms: Tdag8;
Alternate names: psychosine receptor; T cell death associated protein 8;
Map Location: 6q32